Reaction: 6-acetyl-D-glucose acetylhydrolase
KEGG reaction R00327

Equation
6-Acetyl-D-glucose + H2O <=> D-Glucose + Acetate

Compounds
- H2O (C00001, H2O)
- D-Glucose (C00031, C6H12O6)
- Acetate (C00033, C2H4O2)
- 6-Acetyl-D-glucose (C02655, C8H14O7)

Substrate-product pairs
- Acetate / 6-Acetyl-D-glucose (RC00020)
- D-Glucose / 6-Acetyl-D-glucose (RC00041)

Enzymes
- 6-acetylglucose deacetylase (EC 3.1.1.33)

Cross-references
- RHEA: 18488
